Organism: Coxiella burnetii (strain CbuK_Q154) (Coxiella burnetii (strain Q154))

Sub-pathway: S-adenosyl-L-methionine from L-methionine
Step 1 of 1: S-adenosylmethionine synthase, gene metK (CbuK_2082), UniProt B6J6H0, EC 2.5.1.6
  L-methionine + ATP + H2O = S-adenosyl-L-methionine + phosphate + diphosphate [RHEA:21080]
  Cofactors: Mg(2+), K(+)
  Location: Cytoplasm
  Evidence for the pathway: by sequence model

Pathway: S-adenosyl-L-methionine biosynthesis (amino-acid biosynthesis) in Coxiella burnetii (strain CbuK_Q154) (Coxiella burnetii (strain Q154)).
